Relations of Homo sapiens DCAF4 in Comparative Toxicogenomics Database, through Pathway Commons
Pathway Commons computed the links between genes from records about chemicals. Many just mean that two genes share a chemical or a treatment in the cited papers.

DCAF4 has its expression controlled by NOG [PMID 27188386].
DCAF4 has its state changed by SLC10A1 [PMID 27129696, 32209977].
DCAF4 is affected by 17beta-estradiol [PMID 21185374]; 2-palmitoylglycerol [PMID 37199045]; Enterolactone [PMID 19167446]; Resveratrol [PMID 19167446]; aflatoxin B1 [PMID 30157460]; all-trans-retinoic acid [PMID 33167477]; benzo[e]pyrene [PMID 30157460]; coumestrol [PMID 19167446]; cyclosporin A [PMID 20106945, 25562108]; dorsomorphin [PMID 27188386]; doxorubicin [PMID 29803840]; entinostat [PMID 26272509, 27188386]; fluorescein 5-isothiocyanate; gallic acid [PMID 34408198]; hydrogen peroxide [PMID 20044591]; methapyrilene [PMID 30157460]; panobinostat [PMID 26272509, 27188386]; temozolomide [PMID 31758290]; thimerosal [PMID 27188386]; trichostatin A [PMID 24935251, 26272509, 27188386]; valproic acid [PMID 23179753, 24383497, 24935251, 25979313, 26272509, 27188386 and 2 more].